Complex: Phagocyte NADPH oxidase complex, RAC2 variant
Organism: Homo sapiens
Complex Portal accession: CPX-6134
Also called: Microbicidal nicotinamide adenine dinucleotide phosphate (NADPH) oxidase complex complex

Plays a crucial role in host defense against microbial infections by generating reactive oxygen species. Transfers electrons across the wall of the phagocytic vacuole, forming superoxide in the lumen and promoting microbial killing through the generation of reactive oxygen species and through the activity of myeloperoxidase.

Properties: In resting cells, NCF1 , NCF2, and NCF4 exist in a cytoplasmic complex which, upon activation, translocates to the membrane and associates with CYBA and CYBB (cytochrome b558) to form the enzyme. The binding of the small GTPase RAC2 appears to be a key stage in both translocation and activation, in part by which appears to inducing a conformation change in NCF2

Gene Ontology: NADPH oxidase complex (GO:0043020); superoxide-generating NADPH oxidase activity (GO:0016175); respiratory burst (GO:0045730); plasma membrane (GO:0005886)

Components:
- GTP(4-) (CHEBI:37565)
- FAD(3-) (CHEBI:57692)
- CYBB (NADPH oxidase 2, UniProt P04839)
- CYBA (Cytochrome b-245 light chain, UniProt P13498)
- NCF1 (Neutrophil cytosol factor 1, UniProt P14598)
- RAC2 (Ras-related C3 botulinum toxin substrate 2, UniProt P15153)
- NCF2 (Neutrophil cytosol factor 2, UniProt P19878)
- NCF4 (Neutrophil cytosol factor 4, UniProt Q15080)

Disease: Granulomatous disease, chronic, cytochrome-b-negative, autosomal recessive: A disorder characterized by the inability of neutrophils and phagocytes to kill microbes that they have ingested. Patients suffer from life-threatening bacterial/fungal infections.; Granulomatous disease, chronic, X-linked: A disorder characterized by the inability of neutrophils and phagocytes to kill microbes that they have ingested. Patients suffer from life-threatening bacterial/fungal infections.; Granulomatous disease, chronic, cytochrome-b-positive 1, autosomal recessive: A disorder characterized by the inability of neutrophils and phagocytes to kill microbes that they have ingested. Patients suffer from life-threatening bacterial/fungal infections.; Granulomatous disease, chronic, cytochrome-b-positive 2, autosomal recessive: A disorder characterized by the inability of neutrophils and phagocytes to kill microbes that they have ingested. Patients suffer from life-threatening bacterial/fungal infections.; Granulomatous disease, chronic, cytochrome-b-positive 3, autosomal recessive : A disorder characterized by the inability of neutrophils and phagocytes to kill microbes that they have ingested. Patients suffer from life-threatening bacterial/fungal infections.
EC: 3.6.5.2, 1
Rhea reactions: RHEA:19669
PDB structures: 1wlp, 1w70, 1E96, 1OEY
Evidence: biological system reconstruction evidence based on inference from background scientific knowledge used in manual assertion (ECO:0005547)
References: PMID 27048830, PMID 24598074, PMID 16326715